Abnormal, Glucose homeostasis leads to Gestational diabetes mellitus
Key event relationship 2531, AOP-Wiki
Upstream event: Abnormal, Glucose homeostasis
Downstream event: Gestational diabetes mellitus

Part of:
- Increased tumor necrosis factor (TNF) leading to increased risk of gestational diabetes mellitus (GDM) (AOP 431)